MAPK3
Organism: Homo sapiens

Complexes listed under this subunit:
1. MAPK3 x2 [PDB; PDB:2zoq, PDB:6ges, PDB:4qtb]
2. pERK-vimentin-KPNA2 complex: VIM, MAPK3, KPNA2 [CORUM; PMID 25728791]